Text mining of the figure suggests these Homo sapiens genes: IFNG, CXCR5, CXCL13, CD14, CD40, GC, CD4, TH

Caption: In the extrafollicular T cell-dependent (TD) pathway, marginal zone (MZ) dendritic cells (DCs) expressing DC inhibitory receptor 2 (DCIR2) capture protein antigens and present them to naive CD4+ T cells, which subsequently differentiate into T helper 2 (TH2) cells expressing CD40 ligand (CD40L) and interleukin-4 (IL-4). DCIR2+ DCs also expose antigens to MZ B cells, and signals from the B cell receptor (BCR) convert MZB cells into antigen-presenting cells. By establishing cognate interactions with TH2 cells, activated MZ B cells rapidly produce low-affinity IgGl but not IgM. ln an alternative pathway, lipid-reactive MZ B cells activate invariant natural killer T (iNKT) cells by presenting CDld-loaded glycolipids. The expression of CD40L, IL-4 and interferon-γ(IFNγ) by activated iNKT cells induces MZ B cells to differentiate into plasma blasts that secrete low-affinity IgM or IgG. In the follicular TD pathway, MZB cells downregulate receptors for sphin-gosine-1-phosphate (SIP) after capturing complement-decorated protein antigens via CD21 and CD3B. The interruption of MZ-retaining signals from SIP receptors stimulates MZ B cells to enter the follicle in response to CXC-chemokine receptor 5 (CXCRB) signals. In the follicle, MZ B cells deposit antigens on follicular dendritic cells (FDCs) and thereafter upregulate SI P receptor expression to exit the follicle and return to the MZ. Protein antigens displayed by FDCs enhance TD antibody responses by promoting the selection of follicular germinal centre (GC) B cells expressing a high-affinity BCR. This selection also involves cognate interactions between GC B cells and T follicular helper (TFH) cells expressing CD40L and IL-21. Ultimately, selected GC B cells differentiate into long-lived memory B cells or plasma cells that produce high-affinity IgG. Alternatively, MZ B cells capture protein antigens with or without the help of metallophilic macrophages and migrate to the border between the periarteriolar lymphoid sheath (PALS) and the follicle to initiate a GC reaction after establishing a cognate interaction with TFH cells expressing CD40L, IL-4 or interferon-γ(IFNγ). These TFH cells probably emerge from the priming of naive CD4+T cells by either MZ B cells or DCs expressing DEC205. A subset of these TFH cells can also promote the generation of low-affinity extrafollicular IgM and IgG plasmablasts. CXCL13, CXC-chemokine ligand 13; TCR. T cell receptor; TLR, Toll-like receptor.
Paper: Marginal zone B cells: virtues of innatelike antibody-producing lymphocytes. Andrea Cerutti, et al. Nat Rev Immunol. ;13(2):118-132. PMC3652659, Figure 3
Pathway figure: Marginal zone B cells: virtues of innatelike antibody-producing lymphocytes
